UVA signaling mediated by OPN5 photoreceptor via G-alpha-i (inhibitory)_Circadian clock entrainment (Human)
GO-CAM causal activity model. Organism: Homo sapiens.

Activities:
1. G protein-coupled photoreceptor activity, enabled by OPN5 [sequence similarity: GO_REF:0000024]
   input: GNAI1 [GO_REF:0000024]
   occurs in: plasma membrane (part of retina) [GO_REF:0000024]
   part of: adenylate cyclase-inhibiting G protein-coupled receptor signaling pathway (part of cellular response to UV-A (part of entrainment of circadian clock by photoperiod)) [GO_REF:0000024]
   small-molecule activator (+): all-trans-retinal
   directly positively regulates (+) step 2 (GNAI1 G protein activity) [author statement supported by traceable reference: PMID 31097585]
2. G protein activity, enabled by GNAI1 [direct assay: PMID 33762731]
   occurs in: cytoplasmic side of plasma membrane [PMID 17635935]
   part of: adenylate cyclase-inhibiting G protein-coupled receptor signaling pathway [PMID 34239069]
   directly negatively regulates (-) step 3 (ADCY6 adenylate cyclase activity) [direct assay: PMID 33762731]
3. adenylate cyclase activity, enabled by ADCY6 [direct assay: PMID 17916776, PMID 23842570]
   output: 3',5'-cyclic AMP [PMID 17916776, PMID 23842570]
   part of: adenylate cyclase-activating G protein-coupled receptor signaling pathway [PMID 17110384]

Gene products: ADCY6, GNAI1, OPN5